MPP10 (SGD:S000003762)
Organism: Saccharomyces cerevisiae S288C
Type: Gene Ontology causal activity model

Annotated activities:
- MPP10 acts in endonucleolytic cleavage in 5'-ETS of tricistronic rRNA transcript (SSU-rRNA, 5.8S rRNA, LSU-rRNA) [PMID 9315638]
- MPP10 acts in endonucleolytic cleavage in ITS1 to separate SSU-rRNA from 5.8S rRNA and LSU-rRNA from tricistronic rRNA transcript (SSU-rRNA, 5.8S rRNA, LSU-rRNA) [PMID 9315638]
- MPP10 acts in endonucleolytic cleavage to generate mature 5'-end of SSU-rRNA from (SSU-rRNA, 5.8S rRNA, LSU-rRNA) [PMID 9315638]
- MPP10 has no recorded molecular function [GO_REF:0000015]
Other statements:
- MPP10 (located in nucleolus) [PMID 11914276]
- MPP10 (located in nucleus) [PMID 11914276]
- MPP10 (part of 90S preribosome) [PMID 12150911]
- MPP10 (part of Mpp10 complex) [PMID 17515605]
- MPP10 (part of small-subunit processome) [PMID 12068309]